EC 1.3.1.94: polyprenol reductase (BRENDA)
Reaction: ditrans,polycis-dolichol + NADP+ = ditrans,polycis-polyprenol + NADPH + H+
Class: Oxidoreductases > Acting on the CH-CH group of donors > With NAD+ or NADP+ as acceptor
Synonyms: DFG10, SDR5A3, SRD5A3, steroid 5alpha-reductase type 3, steroid 5alpüha-reductase type 3
BRENDA pathways: dolichol and dolichyl phosphate biosynthesis
MetaCyc pathways: dolichol and dolichyl phosphate biosynthesis

Protein:
- Saccharomyces cerevisiae, Rattus norvegicus [Szkopinska 2006, Sagami 1993]
- LOC101261171 (A0A3Q7ETM3); Solanum lycopersicum [Van Gelder 2021]
- SRD5A3 (Q9H8P0); Homo sapiens [Cantagrel 2010]
- Srd5a3 (Q9WUP4); Mus musculus [Cantagrel 2010]

Natural substrates and products:
- ditrans,polycis-polyprenol-15 + NADPH + H+ -> ditrans,polycis-dolichol-15 + NADP+; Solanum lycopersicum [Van Gelder 2021]
- ditrans,polycis-polyprenol-16 + NADPH + H+ -> ditrans,polycis-dolichol-16 + NADP+; Solanum lycopersicum [Van Gelder 2021]
- ditrans,polycis-polyprenol-17 + NADPH + H+ -> ditrans,polycis-dolichol-17 + NADP+; Solanum lycopersicum [Van Gelder 2021]

Substrates and products:
- dehydrodolichol + NADPH + H+ -> dolichol + NADP+; Rattus norvegicus [Sagami 1993]
- ditrans,polycis-polyprenol + NADPH + H+ -> ditrans,polycis-dolichol + NADP+; Homo sapiens, Mus musculus [Cantagrel 2010]
- ditrans,polycis-polyprenol + NADPH + H+ -> ditrans,polycis-dolichol + NADP+ (polyisoprenoids with 13-18 isoprene residues are preferentially reduced); Saccharomyces cerevisiae [Szkopinska 2006]

Function:
- physiological function (Srd5a3 mutation is lethal in mouse and results in an activation of the unfolded protein response pathway); Mus musculus [Cantagrel 2010]
- physiological function (enzyme is necessary for the reduction of the alpha-isoprene unit of polyprenols to form dolichols, required for synthesis of dolichol-linked monosaccharides and the oligosaccharide precursor used for N-glycosylation); Homo sapiens [Cantagrel 2010]
- physiological function (the activities of yeast cis-prenyltransferases Rer2p and Srt1p and polyprenol reductase are not co-regulated and the reductase may be the rate-limiting enzyme in dolichol synthesis if the amount of polyisoprenoids synthesized exceeds a certain level); Saccharomyces cerevisiae [Szkopinska 2006]

Localisation:
- microsome; Rattus norvegicus [Sagami 1993]

Source tissue:
- liver; Rattus norvegicus [Sagami 1993]

pH optimum:
- 8; Rattus norvegicus [Sagami 1993]

Cloning:
- expressed in Nicotiana benthamiana leaves; Solanum lycopersicum [Van Gelder 2021]
- expression in Saccharomyces cerevisiae and HEK-293T cells; Homo sapiens, Mus musculus [Cantagrel 2010]

Application:
- medicine (loss of function mutations of the SRD5A3 gene cause a multisystemic syndrome with eye malformations, cerebellar vermis hypoplasia, and psychomotor delay. Plasma from patients shows increased level of polyprenoids); Homo sapiens [Cantagrel 2010]

Names used:
- PPRD; Solanum lycopersicum [Van Gelder 2021]
- SDR5A3; Homo sapiens, Mus musculus [Cantagrel 2010]
- steroid 5alpha-reductase type 3; Homo sapiens, Mus musculus [Cantagrel 2010]

References:
[Szkopinska 2006] Szkopinska, A.; Swiezewska, E.; Rytka, J. Interplay between the cis-prenyltransferases and polyprenol reductase in the yeast Saccharomyces cerevisiae (2006), Biochimie, 88, 271-276.
[Cantagrel 2010] Cantagrel, V.; Lefeber, D.J.; Ng, B.G.; Guan, Z.; Silhavy, J.L.; Bielas, S.L.; Lehle, L.; Hombauer, H.; Adamowicz, M.; Swiezewska, E.; De Brouwer, A.P.; Bluemel, P.; Sykut-Cegielska, J.; Houliston, S.; Swistun, D.; Ali, B.R.; Dobyns, W.B.; Babovic-Vuksanovic, D.; van Bokhoven, H.; Wevers, R.A.; Raetz, C. SRD5A3 is required for converting polyprenol to dolichol and is mutated in a congenital glycosylation disorder (2010), Cell, 142, 203-217.
[Sagami 1993] Sagami, H.; Kurisaki, A.; Ogura, K. Formation of dolichol from dehydrodolichol is catalyzed by NADPH-dependent reductase localized in microsomes of rat liver (1993), J. Biol. Chem., 268, 10109-10113.
[Van Gelder 2021] Van Gelder, K.; Virta, L.K.A.; Easlick, J.; Prudhomme, N.; McAlister, J.A.; Geddes-McAlister, J.; Akhtar, T.A. A central role for polyprenol reductase in plant dolichol biosynthesis (2021), Plant Sci., 303, 110773 .